RING1 and YY1-binding protein
KEGG ortholog K11469
Symbol: RYBP

## Pathways
- Polycomb repressive complex (map03083)

## Functional classification
- KEGG Orthology (KO) > Brite Hierarchies > Protein families: genetic information processing > Chromosome and associated proteins
- Chromosome and associated proteins > Eukaryotic type > Histone modification proteins > Polycomb repressive complex (PRC) and associated proteins > Noncanonical PRC1 (PRC1.1)
- Chromosome and associated proteins > Eukaryotic type > Histone modification proteins > Polycomb repressive complex (PRC) and associated proteins > Noncanonical PRC1 (PRC1.3/1.5)
- Chromosome and associated proteins > Eukaryotic type > Histone modification proteins > Polycomb repressive complex (PRC) and associated proteins > Noncanonical PRC1 (PRC1.6)

## Genes in model organisms
- Homo sapiens (human): RYBP
- Mus musculus (house mouse): Rybp, Rybp-ps
- Rattus norvegicus (rat): Rybp
- Danio rerio (zebrafish): rybpa, rybpb

## References
- Sawa C et al. YEAF1/RYBP and YAF-2 are functionally distinct members of a cofactor family for the YY1 and E4TF1/hGABP transcription factors. J Biol Chem 277:22484-90 (2002) doi:10.1074/jbc.M203060200
- Chen D et al. RYBP stabilizes p53 by modulating MDM2. EMBO Rep 10:166-72 (2009) doi:10.1038/embor.2008.231
